MNXR165513: 2,4-dienoyl-CoA reductase [(2E)-enoyl-CoA-producing]

Reaction: a 4,5-saturated-(2E)-enoyl-CoA + NADP(+) = a (2E,4E)-dienoyl-CoA + NADPH
Not balanced or not checked.
EC numbers: 1.3.1.34 (2,4-dienoyl-CoA reductase [(2E)-enoyl-CoA-producing])

The same reaction in each source database:
- Rhea 12136: a 4,5-saturated-(2E)-enoyl-CoA + NADP(+) = a (2E,4E)-dienoyl-CoA + NADPH + H(+)
